Reaction: NAD+ + H2O + Hydrocinnamaldehyde <-> NADH + H+ + Phenylpropanoate (SABIO-RK)
MetaNetX Reaction: MNXR133054

Homo sapiens: aldehyde dehydrogenase (NAD+) (EC 1.2.1.3), ALDH2 (P05091). Source: Kinetics and Specificity of Human Liver Aldehyde Dehydrogenases toward Aliphatic, Aromatic, and Fused Polycyclic Aldehydes (PMID 8605195).
  - NAD+ + Hydrocinnamaldehyde + H2O => Phenylpropanoate + H+ + NADH; tissue liver; pH 9.5, 25 °C; kcat 12.33 ± 0.8333 s^-1, Km(Hydrocinnamaldehyde) 5e-07 ± 3e-08 M